glycolysis III (from glucose)

Organism: Bacillus subtilis 168
Source: BsubCyc 2.6

Reaction steps:
1. β-D-glucose + ATP => H+ + β-D-glucose 6-phosphate + ADP (EC 2.7.1.2; GLUCOKIN-RXN)
   enzyme: glucose kinase, encoded by glcK (BSU24850)
2. β-D-glucose 6-phosphate <=> β-D-fructofuranose 6-phosphate (EC 5.3.1.9; PGLUCISOM-RXN)
   enzyme: glucose-6-phosphate isomerase, encoded by pgi (BSU31350)
3. ATP + β-D-fructofuranose 6-phosphate => H+ + ADP + fructose 1,6-bisphosphate (EC 2.7.1.11; 6PFRUCTPHOS-RXN)
   enzyme: 6-phosphofructokinase, encoded by pfkA (BSU29190)
4. fructose 1,6-bisphosphate <=> dihydroxyacetone phosphate + D-glyceraldehyde 3-phosphate (EC 4.1.2.13; F16ALDOLASE-RXN)
   enzyme: fructose-1,6-bisphosphate aldolase, encoded by fbaA (BSU37120)
5. dihydroxyacetone phosphate <=> D-glyceraldehyde 3-phosphate (EC 5.3.1.1; TRIOSEPISOMERIZATION-RXN)
   enzyme: triose phosphate isomerase, encoded by tpiA (BSU33920)
6. D-glyceraldehyde 3-phosphate + phosphate + NAD+ <=> H+ + 1,3-bisphospho-D-glycerate + NADH (EC 1.2.1.12; GAPOXNPHOSPHN-RXN)
   enzyme: glyceraldehyde-3-phosphate dehydrogenase, encoded by gapA (BSU33940)
   follows step 4
7. 1,3-bisphospho-D-glycerate + ADP <=> 3-phospho-D-glycerate + ATP (EC 2.7.2.3; PHOSGLYPHOS-RXN)
   enzyme: phosphoglycerate kinase, encoded by pgk (BSU33930)
8. 3-phospho-D-glycerate <=> 2-phospho-D-glycerate (EC 5.4.2.11; RXN-15513)
   no enzyme is linked to this step in the database
9. 2-phospho-D-glycerate <=> phosphoenolpyruvate + H2O (EC 4.2.1.11; 2PGADEHYDRAT-RXN)
   enzyme: enolase, encoded by eno (BSU33900)
10. H+ + phosphoenolpyruvate + ADP => ATP + pyruvate (EC 2.7.1.40; PEPDEPHOS-RXN)
   enzyme: pyruvate kinase, encoded by pyk (BSU29180)

Genes (9): glcK, pgi, pfkA, fbaA, tpiA, gapA, pgk, eno, pyk

Identifier: ANAGLYCOLYSIS-PWY
Synonyms: anaerobic glycolysis; Embden-Meyerhof-Parnas pathway; EMP pathway; glycolysis III (glucokinase)
Pathway class: Glycolysis
Part of: homolactic fermentation
Linked pathways: pyruvate -> pyruvate decarboxylation to acetyl CoA
